5-formimidoyltetrahydrofolate(2-) (Homo sapiens): relations recorded in Recon X
The pairs below are inferred automatically from reactions and complexes. Any citations are for those, not for the pair itself.

5-formimidoyltetrahydrofolate(2-) is produced from (6S)-5,6,7,8-tetrahydrofolate(2-) [PMID 12815595]; N-formimidoyl-L-glutamate(2-) [PMID 12815595].
5-formimidoyltetrahydrofolate(2-) is used to produce (6R)-5,10-methenyltetrahydrofolate [PMID 14697341]; ammonium [PMID 14697341].